Organism: Homo sapiens

Regulation collected from pathway and interaction resources:
- FOXP3 (Forkhead box protein P3) regulates transcription of [this gene product] [HTRIdb; PMID 20554955]

Intercellular roles and location: intracellular, transmembrane

Target: DHRS7
Identifier: Q9Y394
Protein name: Dehydrogenase/reductase SDR family member 7